Enzyme class EC 3.4.17.-: Hydrolases > Acting on peptide bonds (peptidases) > Metallocarboxypeptidases

Members:

- EC 3.4.17.1: carboxypeptidase A. Release of a C-terminal amino acid, but little or no action with -Asp, -Glu, -Arg, -Lys or -Pro
- EC 3.4.17.2: carboxypeptidase B. Preferential release of a C-terminal lysine or arginine amino acid
- EC 3.4.17.3: lysine carboxypeptidase. Release of a C-terminal basic amino acid, preferentially lysine
- EC 3.4.17.4: Gly-Xaa carboxypeptidase. Release of a C-terminal amino acid from a peptide in which glycine is the penultimate amino acid, e.g. Z-Gly-|-Leu
- EC 3.4.17.5: Deleted entry
- EC 3.4.17.6: alanine carboxypeptidase. Release of a C-terminal alanine from a peptide or a variety of pteroyl or acyl groups
- EC 3.4.17.7: Transferred entry: 3.5.1.28 (N-acetylmuramoyl-L-alanine amidase)
- EC 3.4.17.8: muramoylpentapeptide carboxypeptidase. UDP-N-acetyl-alpha-D-muramoyl-L-alanyl-gamma-D-glutamyl-meso-2,6-diaminopimeloyl-D-alanyl-D-alanine + H2O = UDP-N-acetyl-alpha-D-muramoyl-L-alanyl-gamma-D-glutamyl-meso-2,6-diaminoheptanedioyl-D-alanine + D-alanine
- EC 3.4.17.9: Transferred entry: 3.4.17.4 (Gly-Xaa carboxypeptidase)
- EC 3.4.17.10: carboxypeptidase E. Release of C-terminal arginine or lysine residues from polypeptides
- EC 3.4.17.11: glutamate carboxypeptidase. Release of C-terminal glutamate residues from a wide range of N-acylating moieties, including peptidyl, aminoacyl, benzoyl, benzyloxycarbonyl, folyl and pteroyl groups
- EC 3.4.17.12: carboxypeptidase M. Cleavage of C-terminal arginine or lysine residues from polypeptides
- EC 3.4.17.13: muramoyltetrapeptide carboxypeptidase. N-acetyl-D-glucosaminyl-N-acetylmuramoyl-L-alanyl-meso-2,6-diaminoheptanedioyl-D-alanine + H2O = N-acetyl-D-glucosaminyl-N-acetylmuramoyl-L-alanyl-meso-2,6-diaminoheptanedioate + D-alanine
- EC 3.4.17.14: zinc D-Ala-D-Ala carboxypeptidase. Cleavage of the bond: (Ac)2-L-lysyl-D-alanyl-|-D-alanine
- EC 3.4.17.15: carboxypeptidase A2. Similar to that of carboxypeptidase A (EC 3.4.17.1), but with a preference for bulkier C-terminal residues
- EC 3.4.17.16: membrane Pro-Xaa carboxypeptidase. Release of a C-terminal residue other than proline, by preferential cleavage of a prolyl bond
- EC 3.4.17.17: tubulinyl-Tyr carboxypeptidase. C-terminal L-alpha-aminoacyl-L-glutamyl-L-glutamyl-L-tyrosyl-[tubulin] + H2O = C-terminal L-alpha-aminoacyl-L-glutamyl-L-glutamyl-[tubulin] + L-tyrosine
- EC 3.4.17.18: carboxypeptidase T. Releases a C-terminal residue, which may be hydrophobic or positively charged
- EC 3.4.17.19: carboxypeptidase Taq. Release of a C-terminal amino acid with broad specificity, except for -Pro
- EC 3.4.17.20: carboxypeptidase U. Release of C-terminal Arg and Lys from a polypeptide
- EC 3.4.17.21: glutamate carboxypeptidase II. Release of an unsubstituted, C-terminal glutamyl residue, typically from Ac-Asp-Glu or folylpoly-gamma-glutamates
- EC 3.4.17.22: metallocarboxypeptidase D. Releases C-terminal Arg and Lys from polypeptides
- EC 3.4.17.23: angiotensin-converting enzyme 2. angiotensin II + H2O = angiotensin-(1-7) + L-phenylalanine
- EC 3.4.17.24: tubulin-glutamate carboxypeptidase. (1) C-terminal L-alpha-aminoacyl-L-glutamyl-L-glutamyl-[tubulin] + H2O = C-terminal L-alpha-aminoacyl-L-glutamyl-[tubulin] + L-glutamate. (2) C-terminal L-alpha-aminoacyl-L-glutamyl-[tubulin] + H2O = C-terminal L-alpha-aminoacyl-[tubulin] + L-glutamate
- EC 3.4.17.25: glutathione-S-conjugate glycine hydrolase. an S-substituted glutathione + H2O = S-substituted gamma-glutamyl-L-cysteine + glycine
- EC 3.4.17.n1: Transferred entry: 3.13.1.6 ([CysO sulfur-carrier protein]-S-L-cysteine hydrolase)
